Pavement cell, leaf
Brassica rapa, GreenCells

Tissue: leaf

Published markers (9):
- LOC103841727 (transcription factor TCP4)
- LOC103849991 (transcription factor MUTE)
- LOC103859940 (protein IQ-DOMAIN 1)
- LOC103834815 (protein IQ-DOMAIN 1)
- LOC103869115 (protein IQ-DOMAIN 1)
- LOC103859604 (transcription factor TCP4)
- LOC103859140 (transcription factor MUTE)
- LOC103869962 (transcription factor TCP4)
- LOC103854455 (transcription factor MUTE)
